a 7,7-dichloro-3-hydroxyl-2-methyloctanoyl-[acp domain within HctD PKS] (cpd48543) in ModelSEED biochemistry

formula C20H35Cl2N2O9PRS, charge -2; SMILES *[NH2+][C@@H](COP(=O)([O-])OCC(C)(C)[C@@H](O)C(=O)NCCC(=O)NCCSC(=O)C(C)C(O)CCCC(C)(Cl)Cl)C(*)=O

MetaCyc 7-7-Dichloro-3-OH-2-Me-Octanoyl-HctD

Formed in:
- NADPH + S-Adenosyl-L-methionine + 2 H+ + Malonyl-CoA + a 5,5-dichlorohexanoyl-[acp] + a holo acp domain within [HctD PKS] <=> NADP + CoA + CO2 + S-Adenosyl-homocysteine + ACP + a 7,7-dichloro-3-hydroxyl-2-methyloctanoyl-[acp domain within HctD PKS] (rxn58035)
Consumed in:
- 2,3-dihydroxy-3-methylbutanoyl-[PCP1 domain within HctE NRPS] + a 7,7-dichloro-3-hydroxyl-2-methyloctanoyl-[acp domain within HctD PKS] <=> a holo acp domain within [HctD PKS] + 2-[(7,7-dichloro-3-hydroxy-2-methyloctanoyl)oxy]-3-hydroxy-3-methylbutanoyl-[PCP1 domain within HctE NRPS] (rxn57978)